Current Status of Photodynamic Diagnosis for Gastric Tumors
Current Status of Photodynamic Diagnosis for Gastric Tumors. Hiroki Kurumi, et al. Diagnostics (Basel). 2021 Nov;11(11):1967. PMC8618298, F4

Hemo biosynthetic pathway.

Possible Homo sapiens genes, matched automatically to the figure's text: CPOX, PPOX, FECH, ABCG2, ABCB6, ALAD, HMBS, UROS, UROD
